Relations of Homo sapiens SCARNA23 in Comparative Toxicogenomics Database, through Pathway Commons

SCARNA23 is affected by aldehyde [PMID 25014914]; butanal [PMID 26079696]; pentanal [PMID 26079696]; propanal [PMID 26079696]; sirolimus [PMID 25307878]; valproic acid [PMID 29154799].